a 1-acyl-sn-glycero-3-phospho-L-serine + (9Z)-hexadecenoyl-CoA = 1-acyl-2-(9Z)-hexadecenoyl-sn-glycero-3-phosphoserine + CoA
Rhea reaction RHEA:37739

Left side:
- a 1-acyl-sn-glycero-3-phospho-L-serine [1-acyl-sn-glycero-3-phosphoserine(1−)]: CHEBI:64379; formula C7H12NO9PR, charge -1; SMILES *C(=O)OC[C@@H](O)COP(=O)([O-])OC[C@H]([NH3+])C(=O)[O-]
- (9Z)-hexadecenoyl-CoA [palmitoleoyl-CoA(4−)]: CHEBI:61540; formula C37H60N7O17P3S, charge -4; SMILES CCCCCC/C=C\CCCCCCCC(=O)SCCNC(=O)CCNC(=O)[C@H](O)C(C)(C)COP(=O)([O-])OP(=O)([O-])OC[C@H]1O[C@@H](n2cnc3c(N)ncnc32)[C@H](O)[C@@H]1OP(=O)([O-])[O-]
Right side:
- 1-acyl-2-(9Z)-hexadecenoyl-sn-glycero-3-phosphoserine [1-acyl-2-palmitoleoyl-sn-glycero-3-phosphoserine(1−)]: CHEBI:75241; formula C23H40NO10PR, charge -1; SMILES *C(=O)OC[C@H](COP(=O)([O-])OC[C@H]([NH3+])C(=O)[O-])OC(=O)CCCCCCC/C=C\CCCCCC
- CoA [coenzyme A(4−)]: CHEBI:57287; formula C21H32N7O16P3S, charge -4; SMILES CC(C)(COP(=O)([O-])OP(=O)([O-])OC[C@H]1O[C@@H](n2cnc3c(N)ncnc32)[C@H](O)[C@@H]1OP(=O)([O-])[O-])[C@@H](O)C(=O)NCCC(=O)NCCS
Reaction SMILES (left to right): *C(=O)OC[C@@H](O)COP(=O)([O-])OC[C@H]([NH3+])C(=O)[O-].CCCCCC/C=C\CCCCCCCC(=O)SCCNC(=O)CCNC(=O)[C@H](O)C(C)(C)COP(=O)([O-])OP(=O)([O-])OC[C@H]1O[C@@H](N2C=NC3=C2N=CN=C3N)[C@H](O)[C@@H]1OP(=O)([O-])[O-]>>*C(=O)OC[C@H](COP(=O)([O-])OC[C@H]([NH3+])C(=O)[O-])OC(=O)CCCCCCC/C=C\CCCCCC.CC(C)(COP(=O)([O-])OP(=O)([O-])OC[C@H]1O[C@@H](N2C=NC3=C2N=CN=C3N)[C@H](O)[C@@H]1OP(=O)([O-])[O-])[C@@H](O)C(=O)NCCC(=O)NCCS
Status: approved, chemically balanced.
Gene Ontology function: GO:0106263 1-acylglycerophosphoserine O-acyltransferase activity
Specific form of: a 1-acyl-sn-glycero-3-phospho-L-serine + an acyl-CoA = a 1,2-diacyl-sn-glycero-3-phospho-L-serine + CoA (RHEA:33191)

Literature: PMID:19864461
